EHD1: pathway-derived functional interactions
Reactome functional interaction network. Organism: Homo sapiens.

EHD1 is functionally linked, without direction, to [same complex, shared input] RBSN.